Ligand: ETV5
Organism: Homo sapiens
Protein name: ETS translocation variant 5

Receptors in cell-cell communication lists:
ERBB2 (Receptor tyrosine-protein kinase erbB-2): listed by Cellinker (via LIANA), LIANA consensus